ILCPrecursor module
AsthmaMap. Organism: Homo sapiens.

Influences (the arrows give direction, not sign):
- IL12B;IL23A [ILC precursor:extracellular] -> IL17A [ILC precursor:extracellular]
- IL12B;IL23A [ILC precursor:extracellular] -> IL17F [ILC precursor:extracellular]
- IL12B;IL23A [ILC precursor:extracellular] -> IL23R;IL12RB1 [ILC precursor:membrane]
- IL17A [ILC precursor:extracellular] -> IL17RA [ILC precursor:membrane]
- IL17A [ILC precursor:extracellular] -> IL17RC [ILC precursor:membrane]
- IL17A [ILC precursor:extracellular] -> MMP1 [ILC precursor:extracellular]
- IL17A [ILC precursor:extracellular] -> MMP9 [ILC precursor:extracellular]
- IL17A [ILC precursor:extracellular] -> TNFSF11 [ILC precursor:extracellular]
- IL17A [ILC precursor:extracellular] -> MMP3 [ILC precursor:extracellular]
- IL17A [ILC precursor:extracellular] -> PTMs in IL-17-induced CIKS-independent signaling pathway [ILC precursor:cytosol]
- IL17RA [ILC precursor:membrane] -> TRAF3IP2 [ILC precursor:cytosol]
- IL17RA [ILC precursor:membrane] -> JAK1 [ILC precursor:cytosol]
- IL17RA [ILC precursor:membrane] -> JAK2 [ILC precursor:cytosol]
- IL17RA [ILC precursor:membrane] -> MAP2K1;MAP2K2 [ILC precursor:cytosol]
- IL17RA [ILC precursor:membrane] -> MAP3K7 [ILC precursor:cytosol]
- IL17RA [ILC precursor:membrane] -> TRAF6 [ILC precursor:cytosol]
- IL17RA [ILC precursor:membrane] -> PTMs in IL-17-induced CIKS-dependent MAPK signaling pathways [ILC precursor:cytosol]
- IL17RA [ILC precursor:membrane] -> GSK3B [ILC precursor:cytosol]
- IL17RA [ILC precursor:membrane] -> JAK3 [ILC precursor:cytosol]
- IL17RA [ILC precursor:membrane] -> TYK2 [ILC precursor:cytosol]
- IL17RA [ILC precursor:membrane] -> RAF1 [ILC precursor:cytosol]
- IL17RA [ILC precursor:membrane] -> TRAF3 [ILC precursor:cytosol]
- IL17RA [ILC precursor:membrane] -> MAPK14;MAPK11; MAPK13;MAPK12 [ILC precursor:cytosol]
- TRAF3IP2 [ILC precursor:cytosol] -> IKBKG [ILC precursor:cytosol]
- TRAF3IP2 [ILC precursor:cytosol] -> MAP3K7 [ILC precursor:cytosol]
- TRAF3IP2 [ILC precursor:cytosol] -> TRAF6 [ILC precursor:cytosol]
- TRAF3IP2 [ILC precursor:cytosol] -> TRAF2 [ILC precursor:cytosol]
- TRAF3IP2 [ILC precursor:cytosol] -> TRAF5 [ILC precursor:cytosol]
- TRAF3IP2 [ILC precursor:cytosol] -> UBB;UBC [ILC precursor:cytosol]
- TRAF3IP2 [ILC precursor:cytosol] -> CHUK;IKBKB [ILC precursor:cytosol]
- TRAF3IP2 [ILC precursor:cytosol] -> PTMs in IL-17-induced CIKS-independent singaling pathway [ILC precursor:cytosol]
- TRAF3IP2 [ILC precursor:cytosol] -> IKBKE [ILC precursor:cytosol]
- TRAF3IP2 [ILC precursor:cytosol] -> TRAF4 [ILC precursor:cytosol]
- IKBKG [ILC precursor:cytosol] -> CHUK;IKBKB [ILC precursor:cytosol]
- IKBKG [ILC precursor:cytosol] -> PTMs in IL-17-induced CIKS-dependent NF-kB signaling and mRNA stabilization [ILC precursor:cytosol]
- CHUK;IKBKB [ILC precursor:cytosol] -> NFKBIA;NFKBIB; NFKBIE [ILC precursor:nucleus]
- CHUK;IKBKB [ILC precursor:cytosol] -> IKBKG [ILC precursor:cytosol]
- CHUK;IKBKB [ILC precursor:cytosol] -> PTMs in IL-17-induced CIKS-dependent NF-kB signaling and mRNA stabilization [ILC precursor:cytosol]
- CHUK;IKBKB [ILC precursor:cytosol] -> RELA;REL;NFKB1; RELB;NFKB2 [ILC precursor:cytosol]
- CHUK;IKBKB [ILC precursor:cytosol] -> MAP3K8 [ILC precursor:cytosol]
- CHUK;IKBKB [ILC precursor:cytosol] -> NFKBIA [ILC precursor:cytosol]
- NFKBIA;NFKBIB; NFKBIE [ILC precursor:nucleus] -> RELA;REL;NFKB1; RELB;NFKB2 [ILC precursor:nucleus]
- RELA;REL;NFKB1; RELB;NFKB2 [ILC precursor:nucleus] -> IL6 [ILC precursor:extracellular]
- RELA;REL;NFKB1; RELB;NFKB2 [ILC precursor:nucleus] -> DEFB4A; DEFB4B [ILC precursor:cytosol]
- RELA;REL;NFKB1; RELB;NFKB2 [ILC precursor:nucleus] -> CEBPB [ILC precursor:nucleus]
- RELA;REL;NFKB1; RELB;NFKB2 [ILC precursor:nucleus] -> CEBPD [ILC precursor:nucleus]
- RELA;REL;NFKB1; RELB;NFKB2 [ILC precursor:nucleus] -> CCL20 [ILC precursor:cytosol]
- RELA;REL;NFKB1; RELB;NFKB2 [ILC precursor:nucleus] -> PTGS2 [ILC precursor:cytosol]
- RELA;REL;NFKB1; RELB;NFKB2 [ILC precursor:nucleus] -> CXCL5 [ILC precursor:cytosol]
- RELA;REL;NFKB1; RELB;NFKB2 [ILC precursor:nucleus] -> CSF3 [ILC precursor:cytosol]
- RELA;REL;NFKB1; RELB;NFKB2 [ILC precursor:nucleus] -> CXCL6 [ILC precursor:cytosol]
- RELA;REL;NFKB1; RELB;NFKB2 [ILC precursor:nucleus] -> CSF2 [ILC precursor:cytosol]
- RELA;REL;NFKB1; RELB;NFKB2 [ILC precursor:nucleus] -> CXCL1 [ILC precursor:cytosol]
- RELA;REL;NFKB1; RELB;NFKB2 [ILC precursor:nucleus] -> ICAM1 [ILC precursor:cytosol]
- RELA;REL;NFKB1; RELB;NFKB2 [ILC precursor:nucleus] -> CXCL8 [ILC precursor:cytosol]
- RELA;REL;NFKB1; RELB;NFKB2 [ILC precursor:nucleus] -> LCN2 [ILC precursor:cytosol]
- RELA;REL;NFKB1; RELB;NFKB2 [ILC precursor:nucleus] -> NOS2 [ILC precursor:cytosol]
- RELA;REL;NFKB1; RELB;NFKB2 [ILC precursor:nucleus] -> Regulation of gene expression [ILC precursor:cytosol]
- RELA;REL;NFKB1; RELB;NFKB2 [ILC precursor:nucleus] -> Regulation of gene expression [ILC precursor:nucleus]
- RELA;REL;NFKB1; RELB;NFKB2 [ILC precursor:nucleus] -> IL17A [ILC precursor:cytosol]
- RELA;REL;NFKB1; RELB;NFKB2 [ILC precursor:nucleus] -> IL17A [ILC precursor:nucleus]
- RELA;REL;NFKB1; RELB;NFKB2 [ILC precursor:nucleus] -> TNFSF11 [ILC precursor:nucleus]
- RELA;REL;NFKB1; RELB;NFKB2 [ILC precursor:nucleus] -> CCL2 [ILC precursor:cytosol]
- RELA;REL;NFKB1; RELB;NFKB2 [ILC precursor:nucleus] -> SELE [ILC precursor:cytosol]
- RELA;REL;NFKB1; RELB;NFKB2 [ILC precursor:nucleus] -> IL13 [ILC precursor:cytosol]
- RELA;REL;NFKB1; RELB;NFKB2 [ILC precursor:nucleus] -> IL6 [ILC precursor:cytosol]
- RELA;REL;NFKB1; RELB;NFKB2 [ILC precursor:nucleus] -> TNF [ILC precursor:cytosol]
- RELA;REL;NFKB1; RELB;NFKB2 [ILC precursor:nucleus] -> VCAM1 [ILC precursor:cytosol]
- IL6 [ILC precursor:extracellular] -> IL-6 signaling pathway [ILC precursor:cytosol]
- IL6 [ILC precursor:extracellular] -> IL17A [ILC precursor:extracellular]
- IL6 [ILC precursor:extracellular] -> IL17F [ILC precursor:extracellular]
- IL6 [ILC precursor:extracellular] -> MUC5AC [ILC precursor:cytosol]
- IL6 [ILC precursor:extracellular] -> MUC5B [ILC precursor:cytosol]
- IL-6 signaling pathway [ILC precursor:cytosol] -> Inflammatory response [ILC precursor:cytosol]
- IL17F [ILC precursor:extracellular] -> IL17RC [ILC precursor:membrane]
- IL17RC [ILC precursor:membrane] -> IL17RA [ILC precursor:membrane]
- IL17RC [ILC precursor:membrane] -> TRAF3IP2 [ILC precursor:cytosol]
- DEFB4A; DEFB4B [ILC precursor:cytosol] -> Antibacterial activity [ILC precursor:cytosol]
- DEFB4A; DEFB4B [ILC precursor:cytosol] -> Chemotaxis of CCR6-positive T cells [ILC precursor:cytosol]
- DEFB4A; DEFB4B [ILC precursor:cytosol] -> Chemotaxis of CCR6-positive dendritic cells [ILC precursor:cytosol]
- CEBPB [ILC precursor:nucleus] -> IL6 [ILC precursor:extracellular]
- CEBPB [ILC precursor:nucleus] -> CCL2 [ILC precursor:cytosol]
- CEBPB [ILC precursor:nucleus] -> CCL7 [ILC precursor:cytosol]
- CEBPB [ILC precursor:nucleus] -> LCN2 [ILC precursor:cytosol]
- CEBPB [ILC precursor:nucleus] -> Regulation of gene expression [ILC precursor:cytosol]
- CEBPB [ILC precursor:nucleus] -> Inhibition of gene expression [ILC precursor:nucleus]
- CCL2 [ILC precursor:cytosol] -> Chemokines and adhesion [ILC precursor:cytosol]
- CCL2 [ILC precursor:cytosol] -> Cell adhesion [ILC precursor:cytosol]
- Chemokines and adhesion [ILC precursor:cytosol] -> Chemotaxis [ILC precursor:cytosol]
- CCL7 [ILC precursor:cytosol] -> Chemokines and adhesion [ILC precursor:cytosol]
- LCN2 [ILC precursor:cytosol] -> Antibacterial activity [ILC precursor:cytosol]
- CEBPD [ILC precursor:nucleus] -> IL6 [ILC precursor:extracellular]
- CEBPD [ILC precursor:nucleus] -> PTGS2 [ILC precursor:cytosol]
- PTGS2 [ILC precursor:cytosol] -> PGE2 synthesis [ILC precursor:cytosol]
- PGE2 synthesis [ILC precursor:cytosol] -> Prostaglandin 2 biosynthesis [ILC precursor:cytosol]
- CCL20 [ILC precursor:cytosol] -> Antibacterial activity [ILC precursor:cytosol]
- CCL20 [ILC precursor:cytosol] -> Chemotaxis of CCR6-positive T cells [ILC precursor:cytosol]
- CCL20 [ILC precursor:cytosol] -> Chemotaxis of CCR6-positive dendritic cells [ILC precursor:cytosol]
- CXCL5 [ILC precursor:cytosol] -> Neutrophil chemotaxis [ILC precursor:cytosol]
- CSF3 [ILC precursor:cytosol] -> Transcription regulation of granulocyte development [ILC precursor:cytosol]
- Transcription regulation of granulocyte development [ILC precursor:cytosol] -> Granulopoiesis [ILC precursor:cytosol]
- CXCL6 [ILC precursor:cytosol] -> Neutrophil chemotaxis [ILC precursor:cytosol]
- CSF2 [ILC precursor:cytosol] -> GM-CSF signaling [ILC precursor:cytosol]
- GM-CSF signaling [ILC precursor:cytosol] -> Granulopoiesis [ILC precursor:cytosol]
- GM-CSF signaling [ILC precursor:cytosol] -> Inflammatory response [ILC precursor:cytosol]
- CXCL1 [ILC precursor:cytosol] -> Neutrophil chemotaxis [ILC precursor:cytosol]
- CXCL1 [ILC precursor:cytosol] -> Inflammatory response [ILC precursor:cytosol]
- ICAM1 [ILC precursor:cytosol] -> Cell adhesion [ILC precursor:cytosol]
- CXCL8 [ILC precursor:cytosol] -> Neutrophil chemotaxis [ILC precursor:cytosol]
- CXCL8 [ILC precursor:cytosol] -> IL-8 dependent cell migration and adhesion [ILC precursor:cytosol]
- IL-8 dependent cell migration and adhesion [ILC precursor:cytosol] -> Inflammatory response [ILC precursor:cytosol]
- NOS2 [ILC precursor:cytosol] -> Antibacterial activity [ILC precursor:cytosol]
- NOS2 [ILC precursor:cytosol] -> L-Citrulline [ILC precursor:cytosol]
- NOS2 [ILC precursor:cytosol] -> NO [ILC precursor:cytosol]
- NO [ILC precursor:cytosol] -> Angiogenesis [ILC precursor:cytosol]
- Regulation of gene expression [ILC precursor:nucleus] -> mRNA stabilization [ILC precursor:cytosol]
- IL17A [ILC precursor:cytosol] -> Expandion and/or maintenance the Th17 cell population [ILC precursor:cytosol]
- IL17A [ILC precursor:cytosol] -> IL-17 signaling pathway [ILC precursor:cytosol]
- SELE [ILC precursor:cytosol] -> Cell adhesion [ILC precursor:cytosol]
- IL13 [ILC precursor:cytosol] -> IL-13 signaling via JAK-STAT [ILC precursor:cytosol]
- IL13 [ILC precursor:cytosol] -> IL-13 signaling via PI3K-ERK [ILC precursor:cytosol]
- IL-13 signaling via JAK-STAT [ILC precursor:cytosol] -> Inflammatory response [ILC precursor:cytosol]
- IL-13 signaling via PI3K-ERK [ILC precursor:cytosol] -> Inflammatory response [ILC precursor:cytosol]
- IL6 [ILC precursor:cytosol] -> IL-6 signalling pathway [ILC precursor:cytosol]
- IL-6 signalling pathway [ILC precursor:cytosol] -> Inflammatory response [ILC precursor:cytosol]
- TNF [ILC precursor:cytosol] -> Inhibitory action of Lipoxins on pro-inflammatory TNF-alpha signalling [ILC precursor:cytosol]
- Inhibitory action of Lipoxins on pro-inflammatory TNF-alpha signalling [ILC precursor:cytosol] -> Inflammatory response [ILC precursor:cytosol]
- VCAM1 [ILC precursor:cytosol] -> Cell adhesion [ILC precursor:cytosol]
- PTMs in IL-17-induced CIKS-dependent NF-kB signaling and mRNA stabilization [ILC precursor:cytosol] -> RELA;REL;NFKB1; RELB;NFKB2 [ILC precursor:cytosol]
- RELA;REL;NFKB1; RELB;NFKB2 [ILC precursor:cytosol] -> TNIP2 [ILC precursor:cytosol]
- RELA;REL;NFKB1; RELB;NFKB2 [ILC precursor:cytosol] -> MAP3K8 [ILC precursor:cytosol]
- TNIP2 [ILC precursor:cytosol] -> MAP3K8 [ILC precursor:cytosol]
- MAP3K8 [ILC precursor:cytosol] -> MAP2K4 [ILC precursor:cytosol]
- MAP3K8 [ILC precursor:cytosol] -> MAP2K1;MAP2K2 [ILC precursor:cytosol]
- MAP3K8 [ILC precursor:cytosol] -> PTMs in IL-17-induced CIKS-dependent MAPK signaling pathways [ILC precursor:cytosol]
- MAP3K8 [ILC precursor:cytosol] -> STAT3 [ILC precursor:nucleus]
- MAP2K4 [ILC precursor:cytosol] -> MAPK10; MAPK8; MAPK9 [ILC precursor:cytosol]
- MAPK10; MAPK8; MAPK9 [ILC precursor:cytosol] -> ELK1 [ILC precursor:nucleus]
- MAPK10; MAPK8; MAPK9 [ILC precursor:cytosol] -> FOS [ILC precursor:nucleus]
- MAPK10; MAPK8; MAPK9 [ILC precursor:cytosol] -> JUN [ILC precursor:nucleus]
- ELK1 [ILC precursor:nucleus] -> FOSL1 [ILC precursor:nucleus]
- ELK1 [ILC precursor:nucleus] -> FOS [ILC precursor:nucleus]
- ELK1 [ILC precursor:nucleus] -> JUN [ILC precursor:nucleus]
- JUN [ILC precursor:nucleus] -> FOSL1 [ILC precursor:nucleus]
- JUN [ILC precursor:nucleus] -> CSF2 [ILC precursor:cytosol]
- JUN [ILC precursor:nucleus] -> IL5 [ILC precursor:cytosol]
- JUN [ILC precursor:nucleus] -> TNF [ILC precursor:cytosol]
- IL5 [ILC precursor:cytosol] -> IL-5 signalling [ILC precursor:cytosol]
- IL-5 signalling [ILC precursor:cytosol] -> Inflammatory response [ILC precursor:cytosol]
- MAP2K1;MAP2K2 [ILC precursor:cytosol] -> MAPK1; MAPK3 [ILC precursor:cytosol]
- MAPK1; MAPK3 [ILC precursor:cytosol] -> CHUK;IKBKB [ILC precursor:cytosol]
- MAPK1; MAPK3 [ILC precursor:cytosol] -> SP1 [ILC precursor:nucleus]
- MAPK1; MAPK3 [ILC precursor:cytosol] -> JUN;FOS [ILC precursor:cytosol]
- MAPK1; MAPK3 [ILC precursor:cytosol] -> ELK1 [ILC precursor:nucleus]
- MAPK1; MAPK3 [ILC precursor:cytosol] -> FOS [ILC precursor:nucleus]
- MAPK1; MAPK3 [ILC precursor:cytosol] -> JUN [ILC precursor:nucleus]
- MAPK1; MAPK3 [ILC precursor:cytosol] -> RPS6KA1; RPS6KA2; RPS6KA3 [ILC precursor:cytosol]
- MAPK1; MAPK3 [ILC precursor:cytosol] -> CEBPB [ILC precursor:nucleus]
- MAPK1; MAPK3 [ILC precursor:cytosol] -> RPS6KA5 [ILC precursor:cytosol]
- SP1 [ILC precursor:nucleus] -> MUC5AC [ILC precursor:cytosol]
- SP1 [ILC precursor:nucleus] -> MUC5B [ILC precursor:cytosol]
- JUN;FOS [ILC precursor:cytosol] -> CEBPD [ILC precursor:nucleus]
- JUN;FOS [ILC precursor:cytosol] -> MUC5AC [ILC precursor:cytosol]
- RPS6KA5 [ILC precursor:cytosol] -> IL17F [ILC precursor:cytosol]
- IL17F [ILC precursor:cytosol] -> Expandion and/or maintenance the Th17 cell population [ILC precursor:cytosol]
- IL17F [ILC precursor:cytosol] -> IL-17 signaling pathway [ILC precursor:cytosol]
- IL17F [ILC precursor:cytosol] -> Inflammatory response [ILC precursor:cytosol]
- PTMs in IL-17-induced CIKS-dependent MAPK signaling pathways [ILC precursor:cytosol] -> MAPK10; MAPK8; MAPK9 [ILC precursor:cytosol]
- PTMs in IL-17-induced CIKS-dependent MAPK signaling pathways [ILC precursor:cytosol] -> MAPK14;MAPK11; MAPK13;MAPK12 [ILC precursor:cytosol]
- MAPK14;MAPK11; MAPK13;MAPK12 [ILC precursor:cytosol] -> PTGS2 [ILC precursor:cytosol]
- MAPK14;MAPK11; MAPK13;MAPK12 [ILC precursor:cytosol] -> JUN;FOS [ILC precursor:cytosol]
- MAPK14;MAPK11; MAPK13;MAPK12 [ILC precursor:cytosol] -> ELK1 [ILC precursor:nucleus]
- MAPK14;MAPK11; MAPK13;MAPK12 [ILC precursor:cytosol] -> MAPKAPK2 [ILC precursor:cytosol]
- MAPK14;MAPK11; MAPK13;MAPK12 [ILC precursor:cytosol] -> FOS [ILC precursor:nucleus]
- MAPK14;MAPK11; MAPK13;MAPK12 [ILC precursor:cytosol] -> JUN [ILC precursor:nucleus]
- MAPK14;MAPK11; MAPK13;MAPK12 [ILC precursor:cytosol] -> RELA;REL;NFKB1; RELB;NFKB2 [ILC precursor:cytosol]
- MAPK14;MAPK11; MAPK13;MAPK12 [ILC precursor:cytosol] -> ATF2 [ILC precursor:nucleus]
- ATF2 [ILC precursor:nucleus] -> Regulation of gene expression [ILC precursor:cytosol]
- ATF2 [ILC precursor:nucleus] -> Inflammatory response [ILC precursor:cytosol]
- STAT3 [ILC precursor:nucleus] -> IL17A [ILC precursor:cytosol]
- STAT3 [ILC precursor:nucleus] -> IL17F [ILC precursor:cytosol]
- STAT3 [ILC precursor:nucleus] -> RORC [ILC precursor:nucleus]
- STAT3 [ILC precursor:nucleus] -> IL17A [ILC precursor:nucleus]
- STAT3 [ILC precursor:nucleus] -> TNFSF11 [ILC precursor:nucleus]
- STAT3 [ILC precursor:nucleus] -> SOCS3 [ILC precursor:cytosol]
- STAT3 [ILC precursor:nucleus] -> STAT4 [ILC precursor:nucleus]
- RORC [ILC precursor:nucleus] -> IL17A [ILC precursor:cytosol]
- RORC [ILC precursor:nucleus] -> IL17F [ILC precursor:cytosol]
- RORC [ILC precursor:nucleus] -> IL17A [ILC precursor:nucleus]
- SOCS3 [ILC precursor:cytosol] -> JAK2 [ILC precursor:cytosol]
- SOCS3 [ILC precursor:cytosol] -> STAT3 [ILC precursor:nucleus]
- SOCS3 [ILC precursor:cytosol] -> TYK2 [ILC precursor:cytosol]
- JAK2 [ILC precursor:cytosol] -> MAPK1; MAPK3 [ILC precursor:cytosol]
- JAK2 [ILC precursor:cytosol] -> PIK3R1;PIK3R2; PIK3R3 [ILC precursor:cytosol]
- JAK2 [ILC precursor:cytosol] -> STAT1 [ILC precursor:nucleus]
- JAK2 [ILC precursor:cytosol] -> STAT2 [ILC precursor:cytosol]
- JAK2 [ILC precursor:cytosol] -> STAT3 [ILC precursor:nucleus]
- JAK2 [ILC precursor:cytosol] -> STAT4 [ILC precursor:nucleus]
- JAK2 [ILC precursor:cytosol] -> RAF1 [ILC precursor:cytosol]
- JAK2 [ILC precursor:cytosol] -> NFKBIA;NFKBIB; NFKBIE [ILC precursor:nucleus]
- JAK2 [ILC precursor:cytosol] -> STAT5A; STAT5B [ILC precursor:nucleus]
- JAK2 [ILC precursor:cytosol] -> JAK2 [ILC precursor:cytosol]
- JAK2 [ILC precursor:cytosol] -> NFKBIA [ILC precursor:cytosol]
- PIK3R1;PIK3R2; PIK3R3 [ILC precursor:cytosol] -> PIK3CB;PIK3CD; PIK3CA [ILC precursor:cytosol]
- PIK3CB;PIK3CD; PIK3CA [ILC precursor:cytosol] -> PtdIns(3,4,5)P3 [ILC precursor:cytosol]
- PtdIns(3,4,5)P3 [ILC precursor:cytosol] -> AKT1;AKT2; AKT3 [ILC precursor:cytosol]
- PtdIns(3,4,5)P3 [ILC precursor:cytosol] -> PDPK1 [ILC precursor:cytosol]
- AKT1;AKT2; AKT3 [ILC precursor:cytosol] -> GSK3B [ILC precursor:cytosol]
- AKT1;AKT2; AKT3 [ILC precursor:cytosol] -> DUSP1 [ILC precursor:cytosol]
- AKT1;AKT2; AKT3 [ILC precursor:cytosol] -> MIR101-2; MIR101-1 [ILC precursor:cytosol]
- AKT1;AKT2; AKT3 [ILC precursor:cytosol] -> STAT3 [ILC precursor:nucleus]
- AKT1;AKT2; AKT3 [ILC precursor:cytosol] -> CHUK;IKBKB [ILC precursor:cytosol]
- AKT1;AKT2; AKT3 [ILC precursor:cytosol] -> NOS3 [ILC precursor:cytosol]
- GSK3B [ILC precursor:cytosol] -> CEBPB [ILC precursor:nucleus]
- DUSP1 [ILC precursor:cytosol] -> MAPK1; MAPK3 [ILC precursor:cytosol]
- DUSP1 [ILC precursor:cytosol] -> MAPK14;MAPK11; MAPK13;MAPK12 [ILC precursor:cytosol]
- MIR101-2; MIR101-1 [ILC precursor:cytosol] -> DUSP1 [ILC precursor:cytosol]
- NOS3 [ILC precursor:cytosol] -> L-Citrulline [ILC precursor:cytosol]
- NOS3 [ILC precursor:cytosol] -> NO [ILC precursor:cytosol]
- PDPK1 [ILC precursor:cytosol] -> AKT1;AKT2; AKT3 [ILC precursor:cytosol]
- STAT1 [ILC precursor:nucleus] -> MAP3K8 [ILC precursor:cytosol]
- STAT1 [ILC precursor:nucleus] -> SOCS3 [ILC precursor:cytosol]
- STAT1 [ILC precursor:nucleus] -> STAT3 [ILC precursor:nucleus]
- RAF1 [ILC precursor:cytosol] -> MAP2K1;MAP2K2 [ILC precursor:cytosol]
- STAT5A; STAT5B [ILC precursor:nucleus] -> SOCS3 [ILC precursor:cytosol]
- NFKBIA [ILC precursor:cytosol] -> RELA;REL;NFKB1; RELB;NFKB2 [ILC precursor:nucleus]
- TYK2 [ILC precursor:cytosol] -> STAT1 [ILC precursor:nucleus]
- TYK2 [ILC precursor:cytosol] -> STAT2 [ILC precursor:cytosol]
- TYK2 [ILC precursor:cytosol] -> STAT3 [ILC precursor:nucleus]
- TYK2 [ILC precursor:cytosol] -> STAT4 [ILC precursor:nucleus]
- TYK2 [ILC precursor:cytosol] -> STAT5A; STAT5B [ILC precursor:nucleus]
- TYK2 [ILC precursor:cytosol] -> TYK2 [ILC precursor:cytosol]
- MAP3K7 [ILC precursor:cytosol] -> CHUK;IKBKB [ILC precursor:cytosol]
- MAP3K7 [ILC precursor:cytosol] -> MAP2K3 [ILC precursor:cytosol]
- MAP3K7 [ILC precursor:cytosol] -> MAP2K6 [ILC precursor:cytosol]
- MAP3K7 [ILC precursor:cytosol] -> MAP3K14 [ILC precursor:cytosol]
- MAP3K7 [ILC precursor:cytosol] -> MAP3K3 [ILC precursor:cytosol]
- MAP3K7 [ILC precursor:cytosol] -> MAP2K4 [ILC precursor:cytosol]
- MAP3K7 [ILC precursor:cytosol] -> MAP3K7 [ILC precursor:cytosol]
- MAP3K7 [ILC precursor:cytosol] -> MAP2K7 [ILC precursor:cytosol]
- MAP2K3 [ILC precursor:cytosol] -> MAPK14;MAPK11; MAPK13;MAPK12 [ILC precursor:cytosol]
- MAP2K6 [ILC precursor:cytosol] -> MAPK14;MAPK11; MAPK13;MAPK12 [ILC precursor:cytosol]
- MAP3K14 [ILC precursor:cytosol] -> CHUK;IKBKB [ILC precursor:cytosol]
- MAP3K3 [ILC precursor:cytosol] -> MAP3K3 [ILC precursor:cytosol]
- MAP3K3 [ILC precursor:cytosol] -> MAP2K3 [ILC precursor:cytosol]
- MAP3K3 [ILC precursor:cytosol] -> MAP2K4 [ILC precursor:cytosol]
- MAP3K3 [ILC precursor:cytosol] -> MAP2K6 [ILC precursor:cytosol]
- MAP2K7 [ILC precursor:cytosol] -> MAPK10; MAPK8; MAPK9 [ILC precursor:cytosol]
- TRAF6 [ILC precursor:cytosol] -> IKBKG [ILC precursor:cytosol]
- TRAF6 [ILC precursor:cytosol] -> MAP3K7 [ILC precursor:cytosol]
- TRAF6 [ILC precursor:cytosol] -> MAP3K3 [ILC precursor:cytosol]
- TRAF6 [ILC precursor:cytosol] -> TAB1 [ILC precursor:cytosol]
- TRAF6 [ILC precursor:cytosol] -> TAB2 [ILC precursor:cytosol]
- TRAF6 [ILC precursor:cytosol] -> UBB;UBC [ILC precursor:cytosol]
- TRAF6 [ILC precursor:cytosol] -> MAP3K14 [ILC precursor:cytosol]
- TRAF6 [ILC precursor:cytosol] -> PIK3R1;PIK3R2; PIK3R3 [ILC precursor:cytosol]
- TAB1 [ILC precursor:cytosol] -> MAP3K7 [ILC precursor:cytosol]
- TAB2 [ILC precursor:cytosol] -> TAB1 [ILC precursor:cytosol]
- TAB2 [ILC precursor:cytosol] -> MAP3K7 [ILC precursor:cytosol]
- UBB;UBC [ILC precursor:cytosol] -> IKBKG [ILC precursor:cytosol]
- UBB;UBC [ILC precursor:cytosol] -> TAB2 [ILC precursor:cytosol]
- UBB;UBC [ILC precursor:cytosol] -> MAP3K7 [ILC precursor:cytosol]
- UBB;UBC [ILC precursor:cytosol] -> TRAF6 [ILC precursor:cytosol]
- UBB;UBC [ILC precursor:cytosol] -> TRAF3IP2 [ILC precursor:cytosol]
- UBB;UBC [ILC precursor:cytosol] -> NFKBIA;NFKBIB; NFKBIE [ILC precursor:nucleus]
- UBB;UBC [ILC precursor:cytosol] -> NFKBIA [ILC precursor:cytosol]
- TRAF2 [ILC precursor:cytosol] -> MAPK activation [ILC precursor:cytosol]
- TRAF2 [ILC precursor:cytosol] -> TRAF2 [ILC precursor:cytosol]
- TRAF2 [ILC precursor:cytosol] -> PTMs in IL-17-induced CIKS-independent singaling pathway [ILC precursor:cytosol]
- TRAF2 [ILC precursor:cytosol] -> SRSF1 [ILC precursor:cytosol]
- MAPK activation [ILC precursor:cytosol] -> MAPK1; MAPK3 [ILC precursor:cytosol]
- MAPK activation [ILC precursor:cytosol] -> MAPK10; MAPK8; MAPK9 [ILC precursor:cytosol]
- MAPK activation [ILC precursor:cytosol] -> MAPK14;MAPK11; MAPK13;MAPK12 [ILC precursor:cytosol]
- PTMs in IL-17-induced CIKS-independent singaling pathway [ILC precursor:cytosol] -> ATF2 [ILC precursor:nucleus]
- PTMs in IL-17-induced CIKS-independent singaling pathway [ILC precursor:cytosol] -> MAPK1; MAPK3 [ILC precursor:cytosol]
- PTMs in IL-17-induced CIKS-independent singaling pathway [ILC precursor:cytosol] -> CEBPB [ILC precursor:nucleus]
- PTMs in IL-17-induced CIKS-independent singaling pathway [ILC precursor:cytosol] -> RELA;REL;NFKB1; RELB;NFKB2 [ILC precursor:nucleus]
- SRSF1 [ILC precursor:cytosol] -> mRNA stabilization [ILC precursor:cytosol]
- TRAF5 [ILC precursor:cytosol] -> MAPK activation [ILC precursor:cytosol]
- TRAF5 [ILC precursor:cytosol] -> SRSF1 [ILC precursor:cytosol]
- IKBKE [ILC precursor:cytosol] -> TRAF3IP2 [ILC precursor:cytosol]
- IKBKE [ILC precursor:cytosol] -> TRAF2 [ILC precursor:cytosol]
- TRAF4 [ILC precursor:cytosol] -> TRAF6 [ILC precursor:cytosol]
- JAK1 [ILC precursor:cytosol] -> PIK3R1;PIK3R2; PIK3R3 [ILC precursor:cytosol]
- JAK1 [ILC precursor:cytosol] -> STAT1 [ILC precursor:nucleus]
- JAK1 [ILC precursor:cytosol] -> STAT2 [ILC precursor:cytosol]
- JAK1 [ILC precursor:cytosol] -> STAT3 [ILC precursor:nucleus]
- JAK1 [ILC precursor:cytosol] -> RAF1 [ILC precursor:cytosol]
- JAK3 [ILC precursor:cytosol] -> STAT3 [ILC precursor:nucleus]
- TRAF3 [ILC precursor:cytosol] -> IL17RA [ILC precursor:membrane]
- TRAF3 [ILC precursor:cytosol] -> IL17RC [ILC precursor:membrane]
- MMP1 [ILC precursor:extracellular] -> Bone destruction [ILC precursor:extracellular]
- MMP9 [ILC precursor:extracellular] -> Bone destruction [ILC precursor:extracellular]
- MMP3 [ILC precursor:extracellular] -> Bone destruction [ILC precursor:extracellular]
- IL23R;IL12RB1 [ILC precursor:membrane] -> STAT3 [ILC precursor:nucleus]
- IL23R;IL12RB1 [ILC precursor:membrane] -> JAK2 [ILC precursor:cytosol]
- IL23R;IL12RB1 [ILC precursor:membrane] -> TYK2 [ILC precursor:cytosol]
- IL33 [ILC precursor:extracellular] -> H2AFX;H2AFZ;HIST1H2AC; HIST1H2AD;HIST1H2AG; HIST1H2AI;HIST1H2AJ; HIST1H2AK;HIST1H2AL; HIST1H2AM;HIST2H2AC [ILC precursor:cytosol]
- IL33 [ILC precursor:extracellular] -> H2BFS;HIST1H2BB;HIST1H2BC;HIST1H2BD; HIST1H2BE;HIST1H2BF;HIST1H2BG; HIST1H2BH;HIST1H2BI;HIST1H2BJ; HIST1H2BL;HIST1H2BM;HIST1H2BN; HIST1H2BO;HIST2H2BE;LOC102724334 [ILC precursor:cytosol]
- IL33 [ILC precursor:extracellular] -> IL1RL1 [ILC precursor:membrane]
- H2AFX;H2AFZ;HIST1H2AC; HIST1H2AD;HIST1H2AG; HIST1H2AI;HIST1H2AJ; HIST1H2AK;HIST1H2AL; HIST1H2AM;HIST2H2AC [ILC precursor:cytosol] -> H2BFS;HIST1H2BB;HIST1H2BC;HIST1H2BD; HIST1H2BE;HIST1H2BF;HIST1H2BG; HIST1H2BH;HIST1H2BI;HIST1H2BJ; HIST1H2BL;HIST1H2BM;HIST1H2BN; HIST1H2BO;HIST2H2BE;LOC102724334 [ILC precursor:cytosol]
- IL1RL1 [ILC precursor:membrane] -> JAK2 [ILC precursor:cytosol]
- IL1RL1 [ILC precursor:membrane] -> MYD88 [ILC precursor:cytosol]
- IL1RL1 [ILC precursor:membrane] -> MAP2K1;MAP2K2 [ILC precursor:cytosol]
- MYD88 [ILC precursor:cytosol] -> IRAK1 [ILC precursor:cytosol]
- MYD88 [ILC precursor:cytosol] -> IRAK4 [ILC precursor:cytosol]
- MYD88 [ILC precursor:cytosol] -> TRAF6 [ILC precursor:cytosol]
- IRAK1 [ILC precursor:cytosol] -> TRAF6 [ILC precursor:cytosol]
- IRAK4 [ILC precursor:cytosol] -> TRAF6 [ILC precursor:cytosol]
- IL1RAP [ILC precursor:membrane] -> MYD88 [ILC precursor:cytosol]
- IL1RAP [ILC precursor:membrane] -> IL1RL1 [ILC precursor:membrane]
- TMED1 [ILC precursor:cytosol] -> IL1RL1 [ILC precursor:membrane]
- UBA1 [ILC precursor:cytosol] -> UBE2N [ILC precursor:cytosol]
- UBA1 [ILC precursor:cytosol] -> UBB;UBC [ILC precursor:cytosol]
- UBE2N [ILC precursor:cytosol] -> TRAF6 [ILC precursor:cytosol]
- UBE2N [ILC precursor:cytosol] -> UBB;UBC [ILC precursor:cytosol]
- UBE2N [ILC precursor:cytosol] -> TRAF2 [ILC precursor:cytosol]
- UBE2V1 [ILC precursor:cytosol] -> UBE2N [ILC precursor:cytosol]
- TNFSF11 [ILC precursor:cytosol] -> Bone destruction [ILC precursor:extracellular]
- USP25 [ILC precursor:cytosol] -> TRAF5 [ILC precursor:cytosol]
- USP25 [ILC precursor:cytosol] -> TRAF6 [ILC precursor:cytosol]
- BTRC;CUL1; FBXW11;FBXW7; RBX1;SKP1;SKP2 [ILC precursor:cytosol] -> TRAF3IP2 [ILC precursor:cytosol]
- BTRC;CUL1; FBXW11;FBXW7; RBX1;SKP1;SKP2 [ILC precursor:cytosol] -> NFKBIA;NFKBIB; NFKBIE [ILC precursor:nucleus]
- BTRC;CUL1; FBXW11;FBXW7; RBX1;SKP1;SKP2 [ILC precursor:cytosol] -> UBB;UBC [ILC precursor:cytosol]
- BTRC;CUL1; FBXW11;FBXW7; RBX1;SKP1;SKP2 [ILC precursor:cytosol] -> NFKBIA [ILC precursor:cytosol]
- TBK1 [ILC precursor:cytosol] -> TRAF3IP2 [ILC precursor:cytosol]
- SOCS1 [ILC precursor:cytosol] -> JAK2 [ILC precursor:cytosol]
- SOCS1 [ILC precursor:cytosol] -> TYK2 [ILC precursor:cytosol]
- PtdIns(4,5)P2 [ILC precursor:cytosol] -> PtdIns(3,4,5)P3 [ILC precursor:cytosol]
- N-omega- Hydroxy- L-arginine [ILC precursor:cytosol] -> L-Citrulline [ILC precursor:cytosol]
- N-omega- Hydroxy- L-arginine [ILC precursor:cytosol] -> NO [ILC precursor:cytosol]
- O(,2) [ILC precursor:cytosol] -> L-Citrulline [ILC precursor:cytosol]
- O(,2) [ILC precursor:cytosol] -> NO [ILC precursor:cytosol]
- L-Arginine [ILC precursor:cytosol] -> L-Citrulline [ILC precursor:cytosol]
- L-Arginine [ILC precursor:cytosol] -> NO [ILC precursor:cytosol]
- PTMs in IL-17-inducced CIKS-independent singaling pathway [ILC precursor:cytosol] -> MAPK10; MAPK8; MAPK9 [ILC precursor:cytosol]
- PTMs in IL-17-inducced CIKS-independent singaling pathway [ILC precursor:cytosol] -> MAPK14;MAPK11; MAPK13;MAPK12 [ILC precursor:cytosol]
- Th17 cell differentiation [ILC precursor:extracellular] -> IL17A [ILC precursor:extracellular]
- IL1B [ILC precursor:extracellular] -> IL17A [ILC precursor:extracellular]
- IL1B [ILC precursor:extracellular] -> IL17F [ILC precursor:extracellular]
- IL21 [ILC precursor:extracellular] -> IL17A [ILC precursor:extracellular]
- IL21 [ILC precursor:extracellular] -> IL17F [ILC precursor:extracellular]
- ECM remodiling [ILC precursor:extracellular] -> Bone destruction [ILC precursor:extracellular]
- Osteoclast differentiation [ILC precursor:extracellular] -> Bone destruction [ILC precursor:extracellular]

Genes: IL17A, IL6, IL1B, IL17F, MMP1, MMP9, TNFSF11, MMP3, IL21, IL12B, IL23A, IL33, IL17RA, IL17RC, IL23R, IL12RB1, IL33R, IL1RAP, AKT1, AKT2, AKT3, GSK3B, DEFB4A, DEFB4B, CCL2, CCL7, LCN2, PTGS2, CCL20, TRAF3IP2, IKBKG, MAP3K7, TRAF6, CXCL5, MAPK1, MAPK3, CHUK, IKBKB, JUN, FOS, CSF3, CXCL6, CSF2, CXCL1, ICAM1, JAK1, JAK2, MAP2K1, MAP2K2, MUC5AC, MUC5B, CXCL8, PIK3R1, PIK3R2, PIK3R3, MAP2K3, MAPK14, MAPK11, MAPK13, MAPK12, MAP2K6, NOS2, MAP3K14, PIK3CB, PIK3CD, PIK3CA, MAPK10, MAPK8, MAPK9, TNIP2, MAP3K8, TRAF2, TRAF5, UBB, UBC, UBE2N, RELA, REL, NFKB1, RELB, NFKB2, IKBKE, MAP3K3, MAP2K4, TAB1, TAB2, UBA1, UBE2V1, TRAF4, BTRC, CUL1, FBXW11, FBXW7, RBX1, SKP1, SKP2, TRAF3, SRSF1, TBK1, USP25, DUSP1, MIR101-2, MIR101-1, RPS6KA1, RPS6KA2, RPS6KA3, JAK3, TYK2, RAF1, STAT2, PDPK1, MAPKAPK2, SOCS3, NFKBIA, SOCS1, NOS3, SELE, RPS6KA5, H2AX, H2AZ1, H2AC6, H2AC7, H2AC11, H2AC13, H2AC14, H2AC15, H2AC16, H2AC17, H2AC20, H2BC12L, H2BC3, H2BC5, H2BC9, H2BC11, H2BC13, H2BC14, H2BC15, H2BC17, H2BC21, LOC102724334, IL13, IL5, MYD88, IRAK1, IRAK4, MAP2K7, TNF, VCAM1, TMED1, CEBPB, CEBPD, SP1, NFKBIB, NFKBIE, ATF2, ELK1, FOSL1, STAT1, STAT3, STAT4, STAT5A, STAT5B, RORC